Relations of Homo sapiens NYAP2 in Comparative Toxicogenomics Database, through Pathway Commons

NYAP2 is affected by Resveratrol [PMID 23557933]; aflatoxin B1 [PMID 30157460]; benzo[a]pyrene [PMID 27901495, 30157460]; bisphenol F [PMID 31601247]; coumarin [PMID 35688186]; fulvestrant [PMID 31601247]; lead(0) [PMID 28903495]; silicon dioxide [PMID 23806026]; sodium arsenite [PMID 34032870]; sulforaphane [PMID 31838189]; valproic acid [PMID 29154799].